ric8b (ZFIN:ZDB-GENE-030131-6435)
Organism: Danio rerio
Type: Gene Ontology causal activity model

Annotated activities:
- ric8b acts causally upstream of or within pigment cell development [mutant phenotype: PMID 18065431]